Metabolic map of virus-encoded carbon metabolism host genes from 12 viromes in sunlit Pacific Ocean waters
Metabolic reprogramming by viruses in the sunlit and dark ocean. Bonnie L Hurwitz, et al. Genome Biol. 2013;14(11):R123-R123. PMC4053976, F3

Metabolic map of virus-encoded carbon metabolism host genes from 12 viromes in sunlit Pacific Ocean waters. Red lines represent genes encoded in the photic zone. The width of the lines corresponds to the normalized read abundance as shown in the legend, and arrows correspond to the proposed flow through these pathways during viral infection. Enzymes are listed in red and compounds in black. (A) Virus-encoded host genes in glycolysis, fatty acid metabolism, the pentose phosphate pathway, and the Entner-Doudoroff pathway towards dNTP biosynthesis. (B) Virus-encoded host genes in glycolysis, fatty acid metabolism, the tricarboxylic acid (TCA) cycle, the electron transport chain, and components of the 3-hydroxypropionate Bicycle towards energy production. For map generation, see iPath [].

Candidate Homo sapiens genes, from OCR of the figure and alias matching: MCMDC2, MCM6, POMC, MCM9, MCM3, MAN2C1, MCM4, SDHB, MCM2, NF2, MCM5, MCM7, FBXO3, SDHD, MCM8, ACACA, ACACB
